Organism: Sorangium cellulosum (strain So ce56) (Polyangium cellulosum (strain So ce56))

Sub-pathway: L-histidine from 5-phospho-alpha-D-ribose 1-diphosphate
Step 1 of 9: ATP phosphoribosyltransferase, gene hisG (sce9144), UniProt A9GD69, EC 2.4.2.17
  1-(5-phospho-beta-D-ribosyl)-ATP + diphosphate = 5-phospho-alpha-D-ribose 1-diphosphate + ATP [RHEA:18473]
  Location: Cytoplasm
  Evidence for the pathway: by sequence model
Step 4 of 9: 1-(5-phosphoribosyl)-5-[(5-phosphoribosylamino)methylideneamino] imidazole-4-carboxamide isomerase, gene hisA (sce2813), UniProt A9GB86, EC 5.3.1.16
  1-(5-phospho-beta-D-ribosyl)-5-[(5-phospho-beta-D-ribosylamino)methylideneamino]imidazole-4-carboxamide = 5-[(5-phospho-1-deoxy-D-ribulos-1-ylimino)methylamino]-1-(5-phospho-beta-D-ribosyl)imidazole-4-carboxamide [RHEA:15469]
  Location: Cytoplasm
  Evidence for the pathway: by sequence model
Step 5 of 9: Imidazole glycerol phosphate synthase subunit HisF, gene hisF (sce5886), UniProt A9GBI6, EC 4.3.2.10
  5-[(5-phospho-1-deoxy-D-ribulos-1-ylimino)methylamino]-1-(5-phospho-beta-D-ribosyl)imidazole-4-carboxamide + L-glutamine = D-erythro-1-(imidazol-4-yl)glycerol 3-phosphate + 5-amino-1-(5-phospho-beta-D-ribosyl)imidazole-4-carboxamide + L-glutamate + H(+) [RHEA:24793]
  Location: Cytoplasm
  Function: IGPS catalyzes the conversion of PRFAR and glutamine to IGP, AICAR and glutamate. The HisF subunit catalyzes the cyclization activity that produces IGP and AICAR from PRFAR using the ammonia provided by the HisH subunit.
  Evidence for the pathway: by sequence model

Pathway: L-histidine biosynthesis (amino-acid biosynthesis) in Sorangium cellulosum (strain So ce56) (Polyangium cellulosum (strain So ce56)).
